DGKG (Homo sapiens): relations recorded in Comparative Toxicogenomics Database
Pathway Commons computed the links between genes from records about chemicals. Many just mean that two genes share a chemical or a treatment in the cited papers.

DGKG is affected by 3,3',4,4',5-pentachlorobiphenyl [PMID 35618242]; Aflatoxin B2 alpha [PMID 30157460]; CGP 52608 [PMID 28238834]; N(alpha)-methyl-L-tryptophan [PMID 31054353]; S-(1,2-dichlorovinyl)-L-cysteine [PMID 35811015]; Silver [PMID 26014281, 27131904]; Vanadium [PMID 19000753]; benzo[a]pyrene [PMID 22228805, 22316170, 26238291, 27901495]; benzo[e]pyrene [PMID 30157460]; bisphenol A [PMID 31601247]; cisplatin [PMID 27392435]; copper(II) sulfate [PMID 19549813]; doxorubicin [PMID 29803840]; lipopolysaccharide [PMID 35811015]; methapyrilene [PMID 30157460]; sodium arsenite [PMID 34032870]; triclosan [PMID 30510588]; urethane [PMID 28818685].
DGKG is in a complex with RORA.